Degranulation
Type: phenotype
Organism: Homo sapiens
Identifier: SIGNOR-PH92

Targets:
1. Degranulation (phenotype) up-regulates the quantity of IL5 (indirect). PMID 17259966
2. Degranulation (phenotype) up-regulates the quantity of IL6 (indirect). PMID 24232182
3. Degranulation (phenotype) up-regulates the quantity of TNF (indirect). PMID 24232182
4. Degranulation (phenotype) increases the expression of TPSAB1 (indirect). PMID 24232182